A compound

[Properties]
- Formula: C30H50O
- Exact mass: 426.3862
- Mol weight: 426.72

[Reactions]
- (S)-2,3-Epoxysqualene <=> this compound (R08376)
- this compound <=> Azadirachtin A (R08377)

[Pathways]
- Biosynthesis of various alkaloids (map00996)
- Biosynthesis of terpenoids and steroids (map01062)

[Classification]
- Lipids > PR  Prenol lipids > PR01 Isoprenoids > PR0106 C30 isoprenoids (triterpenes) > PR010609 Tirucallane/euphane triterpenoids
- Phytochemical compounds > Terpenoids > Triterpenoids (C30) > Dammarenes

Name of this compound: Euphol
KEGG compound C08624

[Cross-references]
- CAS: 514-47-6
- PubChem: 10817
- ChEBI: 4940
- LIPIDMAPS: LMPR0106090002
- KNApSAcK: C00003745
- J-GLOBAL: J14.838E
